Relations of Homo sapiens N-hydroxy-MeIQx in Recon X, through Pathway Commons
Pathway Commons derived these pairs by rule from the database's reactions. Any PMIDs belong to those reactions, and may not test the pair.

N-hydroxy-MeIQx is used to produce UDP(3-) [PMID 10537291].
N-hydroxy-MeIQx reacts with UDP-alpha-D-glucuronate(3-) [PMID 10537291].